EC 3.1.4.3: phospholipase C (BRENDA) (part 9 of 9)
Reaction: a phosphatidylcholine + H2O = 1,2-diacyl-sn-glycerol + phosphocholine

Purification:
- affinity chromatography steps, column chromatography; Bacillus cereus [Little 1981]
- affinity chromatography, gel filtration, 2500fold purification from culture filtrate; Clostridium perfringens [Takahashi 1981]
- ammonium sulfate fractionation, ion-exchange chromatography, affinity chromatography, greater than 99% pure, 94fold; Clostridium perfringens [Krug 1984]
- ammonium sulfate precipitation and chitin resin column chromatography; Listeria monocytogenes [Huang 2016]
- ammonium sulfate precipitation, column chromatography; Pseudomonas aeruginosa [Berka 1982]
- ammonium sulfate precipitation, column chromatography steps; Clostridium perfringens [Hanahan 1971]
- ammonium sulfate precipitation, ethanol precipitate, protamine sulfate supernatant, gel filtration, ion-exchange chromatography, 450fold, approximately 98% pure; Bacillus cereus [Zwaal 1974]
- anion-exchange chromatography, column chromatography, 342fold; Trypanosoma brucei [Fox 1986]
- by a nickel-nitrilotriacetic acid-agarose column; Mycobacterium tuberculosis [Srinivas 2008]
- by serial ion exchange and gel filtration column chromatography; Pseudoalteromonas sp. [Mo 2009]
- C-1and C-2: dialysis, isoelectric focusing and column chromatography, C-1: 1510foldfold, C-2: 1330fold, both to homogeneity; Streptomyces hachijoensis [Okawa 1975]
- column chromatography; Listeria monocytogenes [Geoffroy 1991]
- column chromatography, gel filtration; Clostridium perfringens [Takahashi 1981, Yamakawa 1977]
- column chromatography, gel filtration chromatography, 190fold; Tetrahymena pyriformis [Alam 1993]
- column chromatography, ion-exchange chromatography; Bos taurus [Lee 1994]
- dialysis, column chromatography, 22fold; Bacillus cereus [Hanahan 1971]
- from culture supernatant; Streptomyces sp. NA684 [Matsumoto 2015]
- gel filtration, ion-exchange chromatography, 3645fold, apparently pure; Pseudomonas chlororaphis subsp. aureofaciens [Sonoki 1975]
- ion-exchange chromatography, fractionation by manganous chloride, ammonium sulfate precipitation steps; Legionella pneumophila [Baine 1988]
- method for production of recombinant enzyme in Schizosaccharomyces pombe; Pseudomonas aeruginosa [Dubouix 2004]
- mono Q ion exchange chromatography column and eluted with a linear gradient of NaCl (0-2 M) using the deltaKTA system; Mus musculus, Homo sapiens [Sakagami 2005]
- native enzyme; Ureaplasma urealyticum [Pokotylo 2013]
- partial; Pseudomonas aeruginosa, Pseudomonas sp. [Berk 1964, Sugimori 2006]
- partial purification, ammonium sulfate precipitation; Bacillus cereus [Shiloach 1973]
- partial, cPC-PLC; Uronema marinum [Seo 2005]
- partial, mPC-PLC; Uronema marinum [Seo 2005]
- protamine precipitation, column chromatography, 23fold; Bacillus cereus [Hanahan 1971]
- purification of Gh-PLC complex, gel filtration, ion-exchange chromatography; Rattus norvegicus [Im 1992]
- recombinant; Pseudomonas aeruginosa [Dubouix 2004]
- recombinant PLC d1 and D3 with poly-His-tail at the amino terminus, metal ion affinity chromatography; Homo sapiens [Ghosh 1997]
- recombinant PLC d1 and D3 without poly-His-tail at the amino terminus, cation exchange HPLC and phosphocellulose chromatography; Homo sapiens [Ghosh 1997]
- recombinant PLC, cation exchange chromatography, 26fold to homogeneity; Homo sapiens [Pawelczyk 1997]
- recombinant PLC, NiNTA, two FPLC steps, 160fold; Homo sapiens [Meij 1996]
- recombinant PLC-beta 1a 58fold, recombinant PLC-beta 1b 47fold, HPLC, affinity chromatography, reverse phase chromatography; Rattus norvegicus [Bahk 1994]
- ultrafiltration, column chromatography, 792fold; Pseudomonas fluorescens [Ivanov 1996]
- wild-type and mutant H148G; Clostridium perfringens [Tumurkhuu 2009]

Renaturation:
- guanidinium chloride causes denaturation at a concentration of 1-2 M, reversible by free Zn2+; Bacillus cereus [Little 1979]

Application:
- analysis (enzymatic measurement of choline plasmalogen using PLD684 and phospholipase B); Streptomyces sp. NA684 [Matsumoto 2015]
- analysis (synthesis of fluorogenic analogue of phosphatidylcholine 1-O-(6-(p-methyl red)-amino-hexanoyl)-2-O-(12-(p-methyl red)-amino-dodecanoyl)-sn-glyceryl-N-(3-(5-BODIPY-pentanoyl)-amino-propyl)-N,Ndimethyl-phosphatidylethanolamine, and use as direct substrate for real-time measurement of enzyme activity. Substrate for both phospholipases C and D and lysophospholipase D, no substrate for Bacillus cereus PI-PLC or Clostridium perfringens PC-PLC); Bacillus cereus [Rose 2006]
- drug development (elucidation of the mechanisms responsible for aberrant phosphatidylcholine metabolism in cancer cells may allow identification of novel biomarkers of tumor progression and design of new targeted anticancer therapies); Homo sapiens [Spadaro 2008]
- food industry (the enzyme is used in vegetable oil refining by enzymatic phospholipid removal (degumming )); Bacillus cereus [Elena 2017]
- medicine (chemokine CCL2, i.e. MCP-1, enhances HIV-1 replication. Enzyme isoform PC-PLC is activated by HIV-1 R5 gp120 interaction with CCR5 and is required for NF-kB-mediated CCL2 production triggered by R5 gp120 in monocyte-derived macrophages); Homo sapiens [Fantuzzi 2008]
- medicine (inactivation of thromboplastin, potential therapeutic value in cases of intravascular coagulation); Bacillus cereus [Otnaess 1977]
- medicine (isoform PC-PLC plays a critical role in the silica-associated inflammatory response of alveolar macrophage); Rattus norvegicus [Liu 2007]
- medicine (tumor suppressor PTEN is involved in both phospholipase C and phospholipase D activation pathways. Pathogenesis of Cowden syndrome and Bannayan-Riley-Ruvalcaba syndrome has further aspects beyond activating the PI3K pathway); Homo sapiens [Alvarez-Breckenridge 2007]
- pharmacology (phospholipase C is considered to be one of key enzymes for the design of drug delivery system using the endocytosis route, because PLC can catalyze the membrane fusion between cell membranes and phospholipid vehicles (liposomes)); Bacillus cereus [Shimanouchi 2013]

Names used:
- cf. EC 3.1.4.12, the enzyme is the prototype of another phosphatase superfamily; Pseudomonas aeruginosa [Montes 2008]
- the enzyme is a member of the plant phospholipase family; Arabidopsis thaliana [Kocourkova 2011]
- alpha-toxin; Clostridium perfringens [Flores-Diaz 2005, Tumurkhuu 2009, Urbina 2011, Pokotylo 2013]
- broad-range phospholipase C; Listeria monocytogenes [Huang 2016]
- CegC1; Legionella pneumophila [Aurass 2013]
- cholinespecific glycerophosphodiester phosphodiesterase; Mus musculus, Homo sapiens [Sakagami 2005]
- cPC-PLC; Uronema marinum [Seo 2005]
- CpPLC; Clostridium perfringens [Urbina 2011]
- Dot/Icm-injected effector; Legionella pneumophila [Aurass 2013]
- haemolytic phospholipase C; Pseudomonas aeruginosa [Dubouix 2004]
- hemolytic PLC; Pseudomonas aeruginosa [Ostroff 1990]
- hNPP6; Homo sapiens [Sakagami 2005]
- Lecithinase; Pseudomonas fluorescens [Rossignol 2008]
- Lpg0012; Legionella pneumophila [Aurass 2013]
- mNPP6; Mus musculus [Sakagami 2005]
- mPC-PLC; Uronema marinum [Seo 2005]
- non-specific phospholipase C; Arabidopsis thaliana, Nicotiana tabacum, Glycine max, Sorghum bicolor, Oryza sativa, Petunia x hybrida, Physcomitrium patens, Vitis vinifera, Populus trichocarpa, Picea sitchensis, Selaginella moellendorffii, Gossypium hirsutum [Kocourkova 2011, Pokotylo 2013, Song 2017, Pejchar 2015]
- nonhemolytic PLC; Pseudomonas aeruginosa [Ostroff 1990]
- nonspecific phospholipase C; Setaria italica [Hu 2015]
- NPC; Arabidopsis thaliana, Nicotiana tabacum, Glycine max, Sorghum bicolor, Oryza sativa, Petunia x hybrida, Physcomitrium patens, Vitis vinifera, Populus trichocarpa, Picea sitchensis, Selaginella moellendorffii [Kocourkova 2011, Pokotylo 2013, Pejchar 2015]
- NPC1; Arabidopsis thaliana, Glycine max, Sorghum bicolor, Oryza sativa, Petunia x hybrida, Physcomitrium patens, Vitis vinifera, Populus trichocarpa, Picea sitchensis, Selaginella moellendorffii [Wimalasekera 2010, Pokotylo 2013]
- NPC1a (isoform); Gossypium hirsutum [Song 2017]
- NPC1b (isoform); Gossypium hirsutum [Song 2017]
- NPC2; Glycine max, Sorghum bicolor, Oryza sativa, Petunia x hybrida, Vitis vinifera, Populus trichocarpa, Picea sitchensis, Arabidopsis thaliana [Pokotylo 2013]
- NPC2a (isoform); Gossypium hirsutum [Song 2017]
- NPC2b (isoform); Gossypium hirsutum [Song 2017]
- NPC3; Glycine max, Sorghum bicolor, Oryza sativa, Petunia x hybrida, Vitis vinifera, Populus trichocarpa, Arabidopsis thaliana [Pokotylo 2013]
- NPC3a (isoform); Gossypium hirsutum [Song 2017]
- NPC3b (isoform); Gossypium hirsutum [Song 2017]
- NPC4; Glycine max, Sorghum bicolor, Oryza sativa, Petunia x hybrida, Vitis vinifera, Populus trichocarpa, Arabidopsis thaliana, Setaria italica [Pokotylo 2013, Hu 2015]
- NPC4 (isoform); Gossypium hirsutum [Song 2017]
- NPC5; Glycine max, Sorghum bicolor, Oryza sativa, Petunia x hybrida, Vitis vinifera, Populus trichocarpa, Arabidopsis thaliana [Pokotylo 2013]
- NPC6; Glycine max, Sorghum bicolor, Oryza sativa, Petunia x hybrida, Vitis vinifera, Populus trichocarpa, Picea sitchensis, Arabidopsis thaliana [Pokotylo 2013]
- NPC6a (isoform); Gossypium hirsutum [Song 2017]
- NPC6b (isoform); Gossypium hirsutum [Song 2017]
- NPC6c (isoform); Gossypium hirsutum [Song 2017]
- NPC6d (isoform); Gossypium hirsutum [Song 2017]
- NPP6; Mus musculus, Homo sapiens [Sakagami 2005]
- nucleotide pyrophosphatase/phosphodiesterase; Mus musculus, Homo sapiens [Sakagami 2005]
- PC-PLC; Bacillus cereus, Homo sapiens, Burkholderia pseudomallei, Listeria monocytogenes, Rattus norvegicus, Arabidopsis thaliana, Mus musculus, Legionella pneumophila, Pseudomonas fluorescens, Clostridium perfringens, Ureaplasma urealyticum, Acinetobacter baumannii [Hansen 1993a, Ramoni 2001, Korbsrisate 1999, Spadaro 2008, Slepkov 2010, Gonzalez-Bulnes 2010, Chen 2010, Wimalasekera 2010, Chang 2011, Endo 2014, Shao 2012, Aurass 2013, Erttmann 2014, Pokotylo 2013, Strielkov 2013, Fiester 2016]
- phosphatidylcholine phospholipase C; Listeria monocytogenes, Clostridium perfringens [Slepkov 2010, Urbina 2011]
- phosphatidylcholine specific phospholipase C; Rattus norvegicus [Upham 2008]
- phosphatidylcholine-hydrolysing phospholipase C; Arabidopsis thaliana [Kocourkova 2011]
- phosphatidylcholine-hydrolyzing phospholipase C; Burkholderia pseudomallei, Arabidopsis thaliana [Korbsrisate 1999, Wimalasekera 2010]
- phosphatidylcholine-preferring PLC; Bacillus cereus [Liao 2010]
- phosphatidylcholine-specific phospholipase C; Homo sapiens, Rattus norvegicus, Mus musculus, Legionella pneumophila, Pseudomonas fluorescens, Bacillus cereus, Clostridium perfringens, Ureaplasma urealyticum, Acinetobacter baumannii [Ramoni 2001, Mateos 2006, Spadaro 2008, Chen 2010, Endo 2014, Shao 2012, Aurass 2013, Erttmann 2014, Pokotylo 2013, Strielkov 2013, Fiester 2016]
- phospholipase C; Bacillus cereus, Homo sapiens, Pseudoalteromonas sp., Pseudomonas fluorescens, Mycobacterium tuberculosis, Chaetopterus variopedatus [Hansen 1993a, Sakagami 2005, Mo 2009, Rossignol 2008, Spadaro 2008, Srinivas 2008, Yin 2009, Jiang 2015]
- phospholipase C beta 1; Homo sapiens [Udawela 2017]
- phospholipase C gamma 1; Paralichthys olivaceus [Woo 2017]
- phospholipase C gamma 2; Paralichthys olivaceus [Woo 2017]
- phospholipase C/sphingomyelinase; Listeria monocytogenes, Pseudomonas aeruginosa [Montes 2004, Montes 2008, Ibarguren 2013]
- phospholipase C/sphingomyelinase HR2; Pseudomonas aeruginosa [Ibarguren 2013]
- PLC; Bacillus cereus, Pseudoalteromonas sp., Pseudomonas fluorescens, Clostridium perfringens, Listeria monocytogenes [Hansen 1993a, Mo 2009, Rossignol 2008, Urbina 2011, Shimanouchi 2013, Huang 2016, Jiang 2015, Elena 2016, Elena 2017]
- PLC-Bt; Bacillus thuringiensis [Rastogi 2005]
- PLC-H; Pseudomonas aeruginosa [Ostroff 1990]
- PLC-N; Pseudomonas aeruginosa [Ostroff 1990]
- PLC1; Acinetobacter baumannii [Fiester 2016]
- PLC2; Acinetobacter baumannii [Fiester 2016]
- PlcB; Pseudomonas aeruginosa, Listeria monocytogenes [Barker 2004, Huang 2016]
- PLCBC; Bacillus cereus [Hansen 1993a, Liao 2010]
- PLCbeta; Chaetopterus variopedatus [Yin 2009]
- plcC; Mycobacterium tuberculosis, Legionella pneumophila [Srinivas 2008, Aurass 2013]
- PlcC protein; Pseudomonas fluorescens [Rossignol 2008]
- PlcC/CegC1; Legionella pneumophila [Aurass 2013]
- PLCG1; Paralichthys olivaceus [Woo 2017]
- PLCG2; Paralichthys olivaceus [Woo 2017]
- PLCgamma; Chaetopterus variopedatus [Yin 2009]
- PlcHR2; Pseudomonas aeruginosa [Stonehouse 2002, Montes 2007, Montes 2008, Ibarguren 2013]
- PlcHR2 toxin; Pseudomonas aeruginosa [Montes 2008]
- PLCLM; Listeria monocytogenes [Montes 2004]
- protein kinase C; Mesocricetus auratus [Lau 2005]
- PtdCho-PLC; Rattus norvegicus [Mateos 2006]
- Rv3487c; Mycobacterium tuberculosis [Srinivas 2008]
- SMc00171; Sinorhizobium meliloti [Zavaleta-Pastor 2010]
- type C phospholipase; Bacillus cereus [Elena 2016, Elena 2017]

References:
[Hanahan 1971] Hanahan, D.J. Phospholipases (1971), The Enzymes, 3rd Ed. (Boyer, P. D. , ed. ), 5, 71-85.
[Pawelczyk 1997] Pawelczyk, T.; Matecki, A. Expression, purification and kinetic properties of human recombinant phospholipase C delta 3 (1997), Acta Biochim. Pol., 44, 221-229.
[Ghosh 1997] Ghosh, S.; Pawalczyk, T.; Lowenstein, J.M. Phospholipase C isoforms d1 and d3 from human fibroblasts (1997), Protein Expr. Purif., 9, 262-278.
[Meij 1996] Meij, J.T.A.; Ross, E.T. Purification and characterization of phospholipase C-¯1 mutants expressed in E.coli (1996), Biochem. Biophys. Res. Commun., 225, 705-711.
[Ivanov 1996] Ivanov, A.; Titibali, R.W.; Kostadinova, S. Characterization of a phospholipase C produced by Pseudomaonas fluorescens (1996), New Microbiol., 19, 113-121.
[Lee 1994] Lee, C.W.; Lee, K.H.; Rhee, S.G. Characterization of phospholipase C isoenzymes in bovine retina: Purification of phospholipase C-beta 4 (1994), Methods Enzymol., 238, 227-237.
[Bahk 1994] Bahk, Y.Y.; Lee, Y.H.; Ryu, S.H.; Suh, P.G. Overexpression and biochemical characterization of phospholipase C-beta 1a and -beta 1b (1994), Mol. Cells, 4, 361-367.
[Alam 1993] Alam, S.; Banno, Y.; Nozawa, Y. Purification and characterization of phospholipase C preferentially hydrolysing phosphatidylcholine in Tetrahymena membranes (1993), J. Eukaryot. Microbiol., 40, 775-781.
[Im 1992] Im, M.J.; Gray, C.; Rim, A.J. Characterization of a phospholipase C activity regulated by the purified Gh in reconstitution systems (1992), J. Biol. Chem., 267, 8887-8894.
[Geoffroy 1991] Geoffroy, C.; Raveveau, J.; Beretti, J.L.; Lecroisey, A.; Vazquez-Boland, J.A.; Alouf, J.E.; Berche, P. Purification and characterization of an extracellular 29-kilodalton phospholipase C from Listeria monocytogenes (1991), Infect. Immun., 59, 2382-2388.
[Baine 1988] Baine, W.B. A phospholipase C fron the Dallas IE strain of Legionella pneumophila serogroup. V. Purification and characterization of conditions for optimal activity with an artificial substrate (1988), J. Gen. Microbiol., 134, 489-498.
[Fox 1986] Fox, J.A.; Duszenko, M.; Ferguson, M.A.J.; Low, M.G.; Cross, G.A.M. Purification and characterization of a novel glycan-phosphatidylinositol-specific phospholipase C from Trypanosoma brucei (1986), J. Biol. Chem., 261, 15767-15771.
[Krug 1984] Krug, E.; Kent, C. Phospholipase C from Clostridium perfringens: Preparation and characterization of homogenous enzyme (1984), Arch. Biochem. Biophys., 231, 400-410.
[Berka 1982] Berka, R.M.; Vasil, M.L. Phospholipase C (heat-labile hemolysin) of Pseudomonas aeruginosa: Purification and preliminary characterization (1982), J. Bacteriol., 152, 239-245.
[Takahashi 1981] Takahashi, T.; Sugahara, T.; Ohsaka, A. Phospholipase C from Clostridium perfringens (1981), Methods Enzymol., 71, 710-725.
[Little 1981] Little, C. Phospholipase C from Bacillus cereus (1981), Methods Enzymol., 71, 725-730.
[Little 1979] Little, C.; Johansen, S. Unfolding and refolding of phospholipase C from Bacillus cereus in solutions of guanidinium chloride (1979), Biochem. J., 179, 509-514.
[Yamakawa 1977] Yamakawa, Y.; Ohsaka, A. Purification and some properties of phospholipase C (a-toxin) of Clostridium perfringens (1977), J. Biochem., 81, 115-126.
[Otnaess 1977] Otnaess, A.B.; Little, C.; Sletten, K.; Wallin, R.; Johnsen, S.; Flengsrud, R.; Prydz, H. Some characteristics of phospholipase C from Bacillus cereus (1977), Eur. J. Biochem., 79, 459-468.
[Sonoki 1975] Sonoki, S.; Ikezawa, H. Studies on phospholipase C from Pseudomonas aureofaciens. Purification and some properties of phospholipase C (1975), Biochim. Biophys. Acta, 403, 412-424.
[Okawa 1975] Okawa, Y.; Yamaguchi, T. Studies on phospholipases from Streptomyces. Purification and properties of Streptomyces hachijoensis phospholipase C (1975), J. Biochem., 78, 537-545.
[Zwaal 1974] Zwaal, R.F.A.; Roelofsen, B. Phospholipase C (phosphatidylcholine cholinephosphohydrolase, EC 3.1.4.3) from Bacillus cereus (1974), Methods Enzymol., 32, 154-161.
[Shiloach 1973] Shiloach, J.; Bauer, S.; Vlodavsky, I.; Selinger, Z. Phospholipase C from Bacillus cereus: Production, purification, and properties (1973), Biotechnol. Bioeng., 15, 551-560.
[Hansen 1993a] Hansen, S.; Hough, E.; Svensson, L.A.; Wong, Y.L.; Martin, S.F. Crystal structure of phospholipase C from Bacillus cereus complexed with a substrate analogue (1993), J. Mol. Biol., 234, 179-189.
[Ramoni 2001] Ramoni, C.; Spadaro, F.; Menegon, M.; Podo, F. Cellular localization and functional role of phosphatidylcholine-specific phospholipase C in NK cells (2001), J. Immunol., 167, 2642-2650.
[Dubouix 2004] Dubouix, A.; Nieto, M.; Fauvel, J.; Chap, H.; Marty, N.; Salles, J.P.; Gaits, F. A simple and reliable method for rapid production and purification of Pseudomonas aeruginosa haemolytic phospholipase C (2004), Lett. Appl. Microbiol., 38, 191-196.
[Ostroff 1990] Ostroff, R.M.; Vasil, A.I.; Vasil, M.L. Molecular comparison of a nonhemolytic and a hemolytic phospholipase C from Pseudomonas aeruginosa (1990), J. Bacteriol., 172, 5915-5923.
[Berk 1964] Berk, R.S. Partial purification of the extracellular hemolysin of Pseudomonas aeruginosa (1964), J. Bacteriol., 88, 559-565.
[Korbsrisate 1999] Korbsrisate, S.; Suwanasai, N.; Leelaporn, A.; Ezaki, T.; Kawamura, Y.; Sarasombath, S. Cloning and characterization of a nonhemolytic phospholipase C gene from Burkholderia pseudomallei (1999), J. Clin. Microbiol., 37, 3742-3745.
[Stonehouse 2002] Stonehouse, M.J.; Cota-Gomez, A.; Parker, S.K.; Martin, W.E.; Hankin, J.A.; Murphy, R.C.; Chen, W.; Lim, K.B.; Hackett, M.; Vasil, A.I.; Vasil, M.L. A novel class of microbial phosphocholine-specific phospholipases C (2002), Mol. Microbiol., 46, 661-676.
[Barker 2004] Barker, A.P.; Vasil, A.I.; Filloux, A.; Ball, G.; Wilderman, P.J.; Vasil, M.L. A novel extracellular phospholipase C of Pseudomonas aeruginosa is required for phospholipid chemotaxis (2004), Mol. Microbiol., 53, 1089-1098.
[Sakagami 2005] Sakagami, H.; Aoki, J.; Natori, Y.; Nishikawa, K.; Kakehi, Y.; Arai, H. Biochemical and molecular characterization of a novel choline-specific glycerophosphodiester phosphodiesterase belonging to the nucleotide pyrophosphatase/phosphodiesterase family (2005), J. Biol. Chem., 280, 23084-23093.
[Mateos 2006] Mateos, M.V.; Uranga, R.M.; Salvador, G.A.; Giusto, N.M. Coexistence of phosphatidylcholine-specific phospholipase C and phospholipase D activities in rat cerebral cortex synaptosomes (2006), Lipids, 41, 273-280.
[Montes 2004] Montes, L.R.; Goni, F.M.; Johnston, N.C.; Goldfine, H.; Alonso, A. Membrane fusion induced by the catalytic activity of a phospholipase C/sphingomyelinase from Listeria monocytogenes (2004), Biochemistry, 43, 3688-3695.
[Sugimori 2006] Sugimori, D.; Nakamura, M. Partial purification and some properties of a phospholipase C from Pseudomonas sp. strain KS3.2 (2006), Biosci. Biotechnol. Biochem., 70, 535-537.
[Seo 2005] Seo, J.S.; Kim, M.S.; Lee, S.H.; Kim, K.H.; Lee, H.H.; Jeong, H.D.; Chung, J.K. Uronema marinum: identification and biochemical characterization of phosphatidylcholine-hydrolyzing phospholipase C (2005), Exp. Parasitol., 110, 22-29.
[Lau 2005] Lau, B.W.; Colella, M.; Ruder, W.C.; Ranieri, M.; Curci, S.; Hofer, A.M. Deoxycholic acid activates protein kinase C and phospholipase C via increased Ca2+ entry at plasma membrane (2005), Gastroenterology, 128, 695-707.
[Rastogi 2005] Rastogi, A.; Hutchinson, T.E.; Pereira, B.M.J. Phospholipase C from two bacterial strains acts differently on pure phospholipids and membrane bound glycosylphosphatidylinositol (GPI) anchors (2005), Indian J. Biochem. Biophys., 42, 92-99.
[Flores-Diaz 2005] Flores-Diaz, M.; Alape-Giron, A.; Clark, G.; Catimel, B.; Hirabayashi, Y.; Nice, E.; Gutierrez, J.M.; Titball, R.; Thelestam, M. A Cellular deficiency of gangliosides causes hypersensitivity to Clostridium perfringens phospholipase C (2005), J. Biol. Chem., 280, 26680-26689.
[Liu 2007] Liu, H.; Zhang, H.; Forman, H.J. Silica induces macrophage cytokines through phosphatidylcholine-specific phospholipase C with hydrogen peroxide (2007), Am. J. Respir. Cell Mol. Biol., 36, 594-599.
[Montes 2007] Montes, L.R.; Ibarguren, M.; Goni, F.M.; Stonehouse, M.; Vasil, M.L.; Alonso, A. Leakage-free membrane fusion induced by the hydrolytic activity of PlcHR(2), a novel phospholipase C/sphingomyelinase from Pseudomonas aeruginosa (2007), Biochim. Biophys. Acta, 1768, 2365-2372.
[Fantuzzi 2008] Fantuzzi, L.; Spadaro, F.; Purificato, C.; Cecchetti, S.; Podo, F.; Belardelli, F.; Gessani, S.; Ramoni, C. Phosphatidylcholine-specific phospholipase C activation is required for CCR5-dependent, NF-kB-driven CCL2 secretion elicited in response to HIV-1 gp120 in human primary macrophages (2008), Blood, 111, 3355-3363.
[Alvarez-Breckenridge 2007] Alvarez-Breckenridge, C.A.; Waite, K.A.; Eng, C. PTEN regulates phospholipase D and phospholipase C (2007), Hum. Mol. Genet., 16, 1157-1163.
[Rose 2006] Rose, T.M.; Prestwich, G.D. Synthesis and evaluation of fluorogenic substrates for phospholipase D and phospholipase C (2006), Org. Lett., 8, 2575-2578.
[Montes 2008] Montes, L.-R.; Lopez, D.J.; Sot, J.; Bagatolli, L.A.; Stonehouse, M.J.; Vasil, M.L.; Wu, B.X.; Hannun, Y.A.; Goni, F.M.; Alonso, A. Ceramide-enriched membrane domains in red blood cells and the mechanism of sphingomyelinase-induced hot-cold hemolysis (2008), Biochemistry, 47, 11222-11230.
[Mo 2009] Mo, S.; Kim, J.H.; Cho, K.W. A novel extracellular phospholipase C purified from a marine bacterium, Pseudoalteromonas sp. J937 (2009), Biotechnol. Lett., 31, 89-94.
[Rossignol 2008] Rossignol, G.; Merieau, A.; Guerillon, J.; Veron, W.; Lesouhaitier, O.; Feuilloley, M.G.; Orange, N. Involvement of a phospholipase C in the hemolytic activity of a clinical strain of Pseudomonas fluorescens (2008), BMC Microbiol., 8, 189.
[Spadaro 2008] Spadaro, F.; Ramoni, C.; Mezzanzanica, D.; Miotti, S.; Alberti, P.; Cecchetti, S.; Iorio, E.; Dolo, V.; Canevari, S.; Podo, F. Phosphatidylcholine-specific phospholipase C activation in epithelial ovarian cancer cells (2008), Cancer Res., 68, 6541-6549.
[Upham 2008] Upham, B.L.; Blaha, L.; Babica, P.; Park, J.S.; Sovadinova, I.; Pudrith, C.; Rummel, A.M.; Weis, L.M.; Sai, K.; Tithof, P.K.; Guzvi?, M.; Vondracek, J.; Machala, M.; Trosko, J.E. Tumor promoting properties of a cigarette smoke prevalent polycyclic aromatic hydrocarbon as indicated by the inhibition of gap junctional intercellular communication via phosphatidylcholine-specific phospholipase C (2008), Cancer Sci., 99, 696-705.
[Srinivas 2008] Srinivas, M.; Rajakumari, S.; Narayana, Y.; Joshi, B.; Katoch, V.M.; Rajasekharan, R.; Balaji, K.N. Functional characterization of the phospholipase C activity of Rv3487c and its localization on the cell wall of Mycobacterium tuberculosis (2008), J. Biosci., 33, 221-230.
[Tumurkhuu 2009] Tumurkhuu, G.; Koide, N.; Dagvadorj, J.; Noman, A.S.; Iftekar-E-Khuda, I.; Naiki, Y.; Komatsu, T.; Yoshida, T.; Oda, M.; Nagahama, M.; Sakurai, J.; Yokochi, T. The inhibition of lipopolysaccharide-induced tumor necrosis factor-alpha and nitric oxide production by Clostridium perfringens alpha-toxin and its relation to alpha-toxin-induced intracellular ceramide generation (2009), Int. J. Med. Microbiol., 299, 554-562.
[Yin 2009] Yin, X.; Eckberg, W.R. Characterization of phospholipases C beta and gamma and their possible roles in Chaetopterus egg activation (2009), Mol. Reprod. Dev., 76, 460-470.
[Slepkov 2010] Slepkov, E.R.; Pavinski Bitar, A.; Marquis, H. Differentiation of propeptide residues regulating the compartmentalization, maturation and activity of the broad-range phospholipase C of Listeria monocytogenes (2010), Biochem. J., 432, 557-563.
[Urbina 2011] Urbina, P.; Collado, M.I.; Alonso, A.; Goni, F.M.; Flores-Diaz, M.; Alape-Giron, A.; Ruysschaert, J.M.; Lensink, M.F. Unexpected wide substrate specificity of C. perfringens alpha-toxin phospholipase C (2011), Biochim. Biophys. Acta, 1808, 2618-2627.
[Gonzalez-Bulnes 2010] Gonzalez-Bulnes, P.; Gonzalez-Roura, A.; Canals, D.; Delgado, A.; Casas, J.; Llebaria, A. 2-aminohydroxamic acid derivatives as inhibitors of Bacillus cereus phosphatidylcholine preferred phospholipase C PC-PLC(Bc) (2010), Bioorg. Med. Chem., 18, 8549-8555.
[Chen 2010] Chen, Z.; Yu, Y.; Fu, D.; Li, Z.; Niu, X.; Liao, M.; Lu, S. Functional roles of PC-PLC and Cdc20 in the cell cycle, proliferation, and apoptosis (2010), Cell Biochem. Funct., 28, 249-257.
[Kocourkova 2011] Kocourkova, D.; Krckova, Z.; Pejchar, P.; Veselkova, S.; Valentova, O.; Wimalasekera, R.; Scherer, G.F.; Martinec, J. The phosphatidylcholine-hydrolysing phospholipase C NPC4 plays a role in response of Arabidopsis roots to salt stress (2011), J. Exp. Bot., 62, 3753-3763.
[Liao 2010] Liao, R.Z.; Yu, J.G.; Himo, F. Reaction mechanism of the trinuclear zinc enzyme phospholipase C: a density functional theory study (2010), J. Phys. Chem. B, 114, 2533-2540.
[Wimalasekera 2010] Wimalasekera, R.; Pejchar, P.; Holk, A.; Martinec, J.; Scherer, G.F. Plant phosphatidylcholine-hydrolyzing phospholipases C NPC3 and NPC4 with roles in root development and brassinolide signaling in Arabidopsis thaliana (2010), Mol. Plant, 3, 610-625.
[Chang 2011] Chang, J.Y. Methylmercury-induced IL-6 release requires phospholipase C activities (2011), Neurosci. Lett., 496, 152-156.
[Zavaleta-Pastor 2010] Zavaleta-Pastor, M.; Sohlenkamp, C.; Gao, J.; Guan, Z.; Zaheer, R.; Finan, T.; Raetz, C.; Lopez-Lara, I.; Geiger, O. Sinorhizobium meliloti phospholipase C required for lipid remodeling during phosphorus limitation (2010), Proc. Natl. Acad. Sci. USA, 107, 302-307.
[Endo 2014] Endo, T.; Yanagawa, Y.; Komatsu, Y. Substance P activates Ca2+-permeable nonselective cation channels through a phosphatidylcholine-specific phospholipase C signaling pathway in nNOS-expressing GABAergic neurons in visual cortex (2014), Cereb. Cortex, 26, 669-682.
[Ibarguren 2013] Ibarguren, M.; Sot, J.; Montes, L.R.; Vasil, A.I.; Vasil, M.L.; Goni, F.M.; Alonso, A. Recruitment of a phospholipase C/sphingomyelinase into non-lamellar lipid droplets during hydrolysis of lipid bilayers (2013), Chem. Phys. Lipids, 166, 12-17.
[Shimanouchi 2013] Shimanouchi, T.; Kawasaki, H.; Fuse, M.; Umakoshi, H.; Kuboi, R. Membrane fusion mediated by phospholipase C under endosomal pH conditions (2013), Colloids Surf. B Biointerfaces, 103, 75-83.
[Shao 2012] Shao, J.; Sun, C.; Su, L.; Zhao, J.; Zhang, S.; Miao, J. Phosphatidylcholine-specific phospholipase C/heat shock protein 70 (Hsp70)/transcription factor B-cell translocation gene 2 signaling in rat bone marrow stromal cell differentiation to cholinergic neuron-like cells (2012), Int. J. Biochem. Cell Biol., 44, 2253-2260.
[Aurass 2013] Aurass, P.; Schlegel, M.; Metwally, O.; Harding, C.R.; Schroeder, G.N.; Frankel, G.; Flieger, A. The Legionella pneumophila Dot/Icm-secreted effector PlcC/CegC1 together with PlcA and PlcB promotes virulence and belongs to a novel zinc metallophospholipase C family present in bacteria and fungi (2013), J. Biol. Chem., 288, 11080-11092.
[Erttmann 2014] Erttmann, S.F.; Gekara, N.O.; Faellman, M. Bacteria induce prolonged PMN survival via a phosphatidylcholine-specific phospholipase C- and protein kinase C-dependent mechanism (2014), PLoS ONE, 9, e87859.
[Pokotylo 2013] Pokotylo, I.; Pejchar, P.; Potocky, M.; Kocourkova, D.; Krckova, Z.; Ruelland, E.; Kravets, V.; Martinec, J. The plant non-specific phospholipase C gene family. Novel competitors in lipid signalling (2013), Prog. Lipid Res., 52, 62-79.
[Strielkov 2013] Strielkov, I.V.; Kizub, I.V.; Khromov, A.S.; Soloviev, A.I. Evidence for the role of phosphatidylcholine-specific phospholipase C in sustained hypoxic pulmonary vasoconstriction (2013), Vascul. Pharmacol., 58, 292-298.
[Hu 2015] Hu, L.; Xue, F.; Li, W.; Wang, E.; Xu, Z.; Li, L.; Zhou, Y.; Jia, G.; Diao, X.; Ma, Y.; Chen, M. Cloning and functional analysis of nonspecific phospholipase C gene SiNPC4 in foxtail millet (Setaria italic) (2015), Acta Agron. Sinica, 41, 1017-1026 .
[Huang 2016] Huang, Q.; Gershenson, A.; Roberts, M.F. Recombinant broad-range phospholipase C from Listeria monocytogenes exhibits optimal activity at acidic pH (2016), Biochim. Biophys. Acta, 1864, 697-705 .
[Song 2017] Song, J.; Zhou, Y.; Zhang, J.; Zhang, K. Structural, expression and evolutionary analysis of the non-specific phospholipase C gene family in Gossypium hirsutum (2017), BMC Genomics, 18, 979 .
[Woo 2017] Woo, S.J.; Jo, H.I.; Lee, H.H.; Chung, J.K. Molecular characterization and expression analysis of olive flounder (Paralichthys olivaceus) phospholipase C gamma 1 and gamma 2 (2017), Fish Shellfish Immunol., 63, 353-366 .
[Matsumoto 2015] Matsumoto, Y.; Sugimori, D. Substrate recognition mechanism of Streptomyces phospholipase D and enzymatic measurement of plasmalogen (2015), J. Biosci. Bioeng., 120, 372-379 .
[Udawela 2017] Udawela, M.; Scarr, E.; Boer, S.; Um, J.Y.; Hannan, A.J.; McOmish, C.; Felder, C.C.; Thomas, E.A.; Dean, B. Isoform specific differences in phospholipase C beta 1 expression in the prefrontal cortex in schizophrenia and suicide (2017), NPJ Schizophr., 3, 19 .
[Pejchar 2015] Pejchar, P.; Martinec, J. Aluminum ions alter the function of non-specific phospholipase C through the changes in plasma membrane physical properties (2015), Plant Signal. Behav., 10, e1031938 .
[Fiester 2016] Fiester, S.E.; Arivett, B.A.; Schmidt, R.E.; Beckett, A.C.; Ticak, T.; Carrier, M.V.; Ghosh, R.; Ohneck, E.J.; Metz, M.L.; Sellin Jeffries, M.K.; Actis, L.A. Iron-regulated phospholipase C activity contributes to the cytolytic activity and virulence of Acinetobacter baumannii (2016), PLoS ONE, 11, e0167068 .
[Jiang 2015] Jiang, X.; Chang, M.; Jin, Q.; Wang, X. Application of phospholipase A1 and phospholipase C in the degumming process of different kinds of crude oils (2015), Process Biochem., 50, 432-437 .
[Elena 2016] Elena, C.; Ravasi, P.; Cerminati, S.; Peiru, S.; Castelli, M.; Menzella, H. Pichia pastoris engineering for the production of a modified phospholipase C (2016), Process Biochem., 51, 1935-1944 .
[Elena 2017] Elena, C.; Cerminati, S.; Ravasi, P.; Rasia, R.; Peiru, S.; Menzella, H.; Castelli, M. B. cereus phospholipase C engineering for efficient degumming of vegetable oil (2017), Process Biochem., 54, 67-72 .